# Protein N6-[(R)-4-amino-2-hydroxybutyl]-L-lysine
KEGG compound C04679
Also called: [eIF5A-precursor]-hypusine

## Properties
- Formula: C11H22N4O3R2

## Reactions
- [eIF5A-precursor]-deoxyhypusine + Reduced acceptor + Oxygen <=> Protein N6-[(R)-4-amino-2-hydroxybutyl]-L-lysine + Acceptor + H2O (R04437, EC 1.14.99.29)

## Comment
- Generic compound in reaction hierarchy

## Cross-references
- PubChem: 7260
